Organism: Homo sapiens
Source: CORUM
Cell line: HEK293 cells
Purification: coimmunoprecipitation
Reference: PMID 31851938

Subunits (2):
- PPARA (peroxisome proliferator activated receptor alpha): Peroxisome proliferator-activated receptor alpha
- NCOA2 (nuclear receptor coactivator 2): Nuclear receptor coactivator 2

Complex: NCOA2-PPARA complex
NCOA2 significantly induces PPAR response elements (PPRE) activity in HEK293 cells. Generally, it appears that SIRT6 regulates hepatic beta-oxidation by activating PPARA via NCOA2 deacetylation (see PPARA-SIRT6 complex).
Synonyms: SCR2-PPARA complex; TIF2-PPARA complex; GRIP1-PPARA complex
Functions: nucleus; positive regulation of DNA-templated transcription
